# CDC45+GINS1+GINS2+GINS3+GINS4+MCM2+MCM3+MCM4+MCM5+MCM6+MCM7
Organism: Homo sapiens
Identifier: complex of O75419_P25205_P33991_P33992_P33993_P49736_Q14566_Q14691_Q9BRT9_Q9BRX5_Q9Y248

Regulation collected from pathway and interaction resources:
1. Signalling regulators without a cited paper, each activates CDC45+GINS1+GINS2+GINS3+GINS4+MCM2+MCM3+MCM4+MCM5+MCM6+MCM7: CDC45+CUL2+ELOB+ELOC+GINS1+GINS2+GINS3+GINS4+LRR1+MCM2+MCM3+MCM4+MCM5+MCM6+MCM7+RBX1 [KEGG-MEDICUS]

Intercellular roles and location: intracellular